Organism: Escherichia coli O7:K1 (strain IAI39 / ExPEC)

Sub-pathway: D-glyceraldehyde 3-phosphate and acetaldehyde from 2-deoxy-alpha-D-ribose 1-phosphate
Step 1 of 2: Phosphopentomutase, gene deoB (ECIAI39_4915), UniProt B7NW63, EC 5.4.2.7
  2-deoxy-alpha-D-ribose 1-phosphate = 2-deoxy-D-ribose 5-phosphate [RHEA:27658]
  alpha-D-ribose 1-phosphate = D-ribose 5-phosphate [RHEA:18793]
  Cofactors: Mn(2+)
  Location: Cytoplasm
  Evidence for the pathway: by sequence model
Step 2 of 2: Deoxyribose-phosphate aldolase, gene deoC (ECIAI39_4913), UniProt B7NW61, EC 4.1.2.4
  2-deoxy-D-ribose 5-phosphate = D-glyceraldehyde 3-phosphate + acetaldehyde [RHEA:12821]
  Location: Cytoplasm
  Evidence for the pathway: by sequence model

Pathway: 2-deoxy-D-ribose 1-phosphate degradation (carbohydrate degradation) in Escherichia coli O7:K1 (strain IAI39 / ExPEC).
